CRNKL1: innate immunity interactions
Curated in InnateDB. Organism: Homo sapiens.

BMI1 physically associates with CRNKL1 (physical association). coimmunoprecipitation, epithelial cell, prostate gland, PMID 24457600